A KEGG organism pathway
Organism: Homo sapiens (human) (Eukaryotes > Animals > Mammals > Primates)

[Interactions and regulation]
Key: -> activation, -| inhibition, => induced expression, =| repressed expression, --- binding, -+- dissociation, ..> indirect effect, -/- lost interaction, ... state change.
Angiotensin (1-7) -> MAS1
Alamandine -> MRGPRD
REN -> ATP6AP2
Angiotensin II -> AGTR2; AGTR1
Angiotensin A -> AGTR2; AGTR1
Angiotensin IV -> LNPEP
Angiotensin III -> AGTR2; AGTR1

[Genes]
ATP6AP2 (10159): ATPase H+ transporting accessory protein 2 [K19514]
MRGPRD (116512): MAS related GPR family member D [K08392]
CMA1 (1215): chymase 1 [K01329; EC 3.4.21.39]
CPA3 (1359): carboxypeptidase A3 [K08780; EC 3.4.17.1]
CTSG (1511): cathepsin G [K01319; EC 3.4.21.20]
ACE (1636): angiotensin I converting enzyme [K01283; EC 3.4.15.1]
AGT (183): angiotensinogen [K09821]
AGTR1 (185): angiotensin II receptor type 1 [K04166]
AGTR2 (186): angiotensin II receptor type 2 [K04167]
ENPEP (2028): glutamyl aminopeptidase [K11141; EC 3.4.11.7]
ANPEP (290): alanyl aminopeptidase, membrane [K11140; EC 3.4.11.2]
KLK1 (3816): kallikrein 1 [K01325; EC 3.4.21.35]
KLK2 (3817): kallikrein related peptidase 2 [K01325; EC 3.4.21.35]
LNPEP (4012): leucyl and cystinyl aminopeptidase [K01257; EC 3.4.11.3]
MAS1 (4142): MAS1 proto-oncogene, G protein-coupled receptor [K04303]
MME (4311): membrane metalloendopeptidase [K01389; EC 3.4.24.11]
CTSA (5476): cathepsin A [K13289; EC 3.4.16.5]
PRCP (5547): prolylcarboxypeptidase [K01285; EC 3.4.16.2]
PREP (5550): prolyl endopeptidase [K01322; EC 3.4.21.26]
NLN (57486): neurolysin [K01393; EC 3.4.24.16]
ACE2 (59272): angiotensin converting enzyme 2 [K09708; EC 3.4.17.23]
REN (5972): renin [K01380; EC 3.4.23.15]
THOP1 (7064): thimet oligopeptidase 1 [K01392; EC 3.4.24.15]

[Compounds on the reference map, across all species]
Angiotensin I; Angiotensin II; Angiotensin III; Angiotensin IV; Angiotensin (1-7); Angiotensin (1-9); Angiotensin (1-5); Angiotensin A; Alamandine; Angiotensin (5-8); Angiotensin (5-7)

Name of this pathway: Renin-angiotensin system - Homo sapiens (human)
KEGG pathway hsa04614
Class: Organismal Systems > Endocrine system

The renin-angiotensin system (RAS) is a peptidergic system with endocrine characteristics regarding to the regulation of the blood pressure and hydro-electrolytic balance. In the classical RAS, the enzyme renin cleaves its substrate angiotensinogen (Agt) forming the decapeptide angiotensin I that is in turn cleaved by angiotensin-converting enzyme (ACE) to produce the angiotensin II (Ang II), a key player of this system. Ang II activates its AT1 receptor (AT1R), the principal receptor that mediates the majority of the known actions of Ang II in the kidney, including vasoconstriction, renal sodium (Na+) reabsorption, and aldosterone secretion, increasing blood pressure and contributing to the development of hypertension. In addition to (ACE)/Ang II/AT1R and AT2R axis, other signaling pathways in the RAS, such as ACE2/angiotensin-(1-7)/Mas and Ang IV/IRAP, and other active peptide of the RAS, with physiological relevance as Ang III, Ang A and alamandine, are now widely recognized.

[Network elements]
Renin-angiotensin signaling pathway (N01743): AGT -- REN -> AngI -- ACE -> AngII -> AGTR

[Drugs]
Angiotensin II (INN); Captopril (JP18/USP/INN); Losartan potassium (JP18/USP); Lisinopril (USP); Trandolapril (JAN/USP/INN); Valsartan (JP18/USP/INN); Ramipril (USP/INN); Quinapril hydrochloride (JP18/USP); Candesartan (USAN/INN); Irbesartan (JP18/USP/INN); Benazepril hydrochloride (JAN/USP); Enalapril maleate (JP18/USP); Fosinopril sodium (USP); Moexipril hydrochloride (USP); Perindopril erbumine (JAN/USP); Candesartan cilexetil (JP18/USP); Telmisartan (JP18/USP/INN); Cilazapril (USAN); Candoxatril (JAN/USAN/INN); Temocapril hydrochloride (JP18/USAN); Olmesartan medoxomil (JP18/USP); Imidapril hydrochloride (JP18); Delapril hydrochloride (JAN/USAN); Alacepril (JP18/INN); Pratosartan (JAN/INN); Omapatrilat (JAN/USAN/INN); Angiotensin II (USAN); Eprosartan mesylate (USAN); Angiotensin amide (USAN); Benazeprilat (USAN/INN); Aliskiren (USAN/INN); Candoxatrilat (USAN/INN); Ceronapril (USAN/INN); Enalkiren (USAN/INN); Ditekiren (USAN); Terlakiren (USAN/INN); Zankiren hydrochloride (USAN); Quinapril (INN); Perindopril (USAN/INN); Indolapril hydrochloride (USAN); Libenzapril (USAN/INN); Pivopril (USAN/INN); Spirapril hydrochloride (USAN); Zofenopril calcium (USAN); Enalaprilat (USP); Fosinoprilat (USAN/INN); Quinaprilat (USAN/INN); Spiraprilat (USAN/INN); Zofenoprilat arginine (USAN); Ecadotril (USAN/INN); Eprosartan (USAN/INN); Saralasin acetate (USAN); Forasartan (USAN/INN); Gemopatrilat (USAN/INN); Olmesartan (USAN/INN); Saprisartan potassium (USAN); Tasosartan (USAN/INN); Teprotide (USAN/INN); Aliskiren fumarate (JAN/USAN); Benazepril (INN); Cilazapril (INN); Delapril (INN); Enalapril (INN); Fosinopril (INN); Azilsartan medoxomil (USAN); Imidapril (INN); Lisinopril (INN); Losartan (INN); Moexipril (INN); Spirapril (INN); Temocapril (INN); Zofenopril (INN); Azilsartan (JAN/USAN/INN); Azilsartan kamedoxomil (USAN); Remikiren (INN); Sacubitril (JAN/USAN/INN); Sacubitril valsartan sodium hydrate (JAN); Fimasartan (INN); Angiotensin II acetate (USAN); Perindopril arginine; Rinvecalinase alfa (USAN/INN); Zilebesiran sodium (JAN/USAN); Talfirastide (USAN/INN); Buloxibutid (USAN/INN); Buloxibutid sodium (USAN); Alpitatug (USAN/INN); Pasritamig (USAN/INN)

[Related pathways]
Vascular smooth muscle contraction; Complement and coagulation cascades; Renin secretion; Aldosterone synthesis and secretion

[References]
Kramkowski K et al. The physiological significance of the alternative pathways of angiotensin II production. J Physiol Pharmacol 57:529-39 (2006)
Danilczyk U et al. Physiological roles of angiotensin-converting enzyme 2. Cell Mol Life Sci 61:2714-9 (2004) doi:10.1007/s00018-004-4241-6
Warner FJ et al. Angiotensin-converting enzyme-2: a molecular and cellular perspective. Cell Mol Life Sci 61:2704-13 (2004) doi:10.1007/s00018-004-4240-7
Kurdi M et al. Working outside the system: an update on the unconventional behavior of the renin-angiotensin system components. Int J Biochem Cell Biol 37:1357-67 (2005) doi:10.1016/j.biocel.2005.01.012
Burrell LM et al. ACE2, a new regulator of the renin-angiotensin system. Trends Endocrinol Metab 15:166-9 (2004) doi:10.1016/j.tem.2004.03.001
von Bohlen und Halbach O and Albrecht D. The CNS renin-angiotensin system. Cell Tissue Res 326:599-616 (2006) doi:10.1007/s00441-006-0190-8
Schmaier AH. The kallikrein-kinin and the renin-angiotensin systems have a multilayered interaction. Am J Physiol Regul Integr Comp Physiol 285:R1-13 (2003) doi:10.1152/ajpregu.00535.2002
Eriksson U et al. Just the beginning: novel functions for angiotensin-converting enzymes. Curr Biol 12:R745-52 (2002) doi:10.1016/S0960-9822(02)01255-1
Dielis AW et al. The prothrombotic paradox of hypertension: role of the renin-angiotensin and kallikrein-kinin systems. Hypertension 46:1236-42 (2005) doi:10.1161/01.HYP.0000193538.20705.23
Kuba K et al. Angiotensin-converting enzyme 2 in lung diseases. Curr Opin Pharmacol 6:271-6 (2006) doi:10.1016/j.coph.2006.03.001
Erdos EG et al. Products of angiotensin I hydrolysis by human cardiac enzymes potentiate bradykinin. J Mol Cell Cardiol 34:1569-76 (2002) doi:10.1006/jmcc.2002.2080
Shrimpton CN et al. Soluble metalloendopeptidases and neuroendocrine signaling. Endocr Rev 23:647-64 (2002) doi:10.1210/er.2001-0032
Jackman HL et al. Angiotensin 1-9 and 1-7 release in human heart: role of cathepsin A. Hypertension 39:976-81 (2002) doi:10.1161/01.HYP.0000017283.67962.02
Lundequist A et al. Cooperation between mast cell carboxypeptidase A and the chymase mouse mast cell protease 4 in the formation and degradation of angiotensin II. J Biol Chem 279:32339-44 (2004) doi:10.1074/jbc.M405576200
Kehoe PG and Wilcock GK. Is inhibition of the renin-angiotensin system a new treatment option for Alzheimer's disease? Lancet Neurol 6:373-8 (2007) doi:10.1016/S1474-4422(07)70077-7
Ferrao FM et al. Renin-angiotensin system in the kidney: What is new? World J Nephrol 3:64-76 (2014) doi:10.5527/wjn.v3.i3.64
Zhuo JL et al. New frontiers in the intrarenal Renin-Angiotensin system: a critical review of classical and new paradigms. Front Endocrinol (Lausanne) 4:166 (2013) doi:10.3389/fendo.2013.00166
Unger T et al. Therapeutic perspectives in hypertension: novel means for renin-angiotensin-aldosterone system modulation and emerging device-based approaches. Eur Heart J 32:2739-47 (2011) doi:10.1093/eurheartj/ehr253
Fyhrquist F and Saijonmaa O. Renin-angiotensin system revisited. J Intern Med 264:224-36 (2008) doi:10.1111/j.1365-2796.2008.01981.x
Yugandhar VG and Clark MA. Angiotensin III: a physiological relevant peptide of the renin angiotensin system. Peptides 46:26-32 (2013) doi:10.1016/j.peptides.2013.04.014
Etelvino GM et al. New components of the renin-angiotensin system: alamandine and the MAS-related G protein-coupled receptor D. Curr Hypertens Rep 16:433 (2014) doi:10.1007/s11906-014-0433-0
